Gluconeogenesis in Francisella tularensis subsp. holarctica (strain LVS)

Class: Carbohydrate biosynthesis

Member: Glucose-6-phosphate isomerase, gene pgi (FTL_1476), UniProt Q2A2C5, EC 5.3.1.9
  alpha-D-glucose 6-phosphate = beta-D-fructose 6-phosphate [RHEA:11816]
  Location: Cytoplasm
  Evidence for the pathway: by sequence model
Member: Triosephosphate isomerase, gene tpiA (FTL_1780), UniProt P96763, EC 5.3.1.1
  D-glyceraldehyde 3-phosphate = dihydroxyacetone phosphate [RHEA:18585]
  Location: Cytoplasm
  Function: Involved in the gluconeogenesis. Catalyzes stereospecifically the conversion of dihydroxyacetone phosphate (DHAP) to D-glyceraldehyde-3-phosphate (G3P).
  Evidence for the pathway: by sequence model
